DNA-PKcs plays complex and indispensable roles extending far beyond its canonical functions, including DNA repair, cell cycle regulation, transcriptional control, and immune modulation
Unlocking the Therapeutic Potential of DNA-PKcs in Cancer: Comprehensive Insights into Mechanisms and Clinical Applications. Tong Zheng, et al. Cancers (Basel). 2025 Sep;17(17). PMC12427243, F2

DNA-PKcs plays complex and indispensable roles extending far beyond its canonical functions, including DNA repair, cell cycle regulation, transcriptional control, and immune modulation. In DNA repair, it is recruited to double-strand breaks (DSBs) via the Ku70/Ku80 complex, where phosphorylation at Thr2609/Ser2056 clusters activates non-homologous end joining (NHEJ) while competitively inhibiting homologous recombination (HR) through BRCA1 and EXO1 phosphorylation. For cell cycle regulation, DNA-PKcs attenuates ATM-mediated G1/S arrest by phosphorylating MDC1, ensures proper chromosome segregation by modulating Cyclin B1 stability through the Cdh1-APC/C pathway and phosphorylating Bub3, and stabilizes replication forks via ATR and PIDD to prevent replication stress during S phase. In transcriptional regulation, it enhances RNA polymerase II activity and facilitates transcription factor recruitment. In immune modulation, it is essential for generating antigen receptor diversity and modulating immune factor expression, highlighting its multifaceted roles in cellular homeostasis

Possible Homo sapiens genes, matched automatically to the figure's text: ATR, BRCA1, ATM
